Pathway figure: Vasorin Deletion in C57BL/6J Mice Induces Hepatocyte Autophagy through Glycogen-Mediated mTOR Regulation
Paper: Vasorin Deletion in C57BL/6J Mice Induces Hepatocyte Autophagy through Glycogen-Mediated mTOR Regulation. Lichao Yang, et al. Nutrients. 2022 Sep;14(17):3600. PMC9460126, F7
Possible Homo sapiens genes, matched automatically to the figure's text: VASN, MTOR, ULK1

Caption: Graphical representation of the molecular mechanism of the role of Vasn in autophagy by regulating the mTOR-ULK1 signaling pathway. Vasn deficiency induces autophagy by inhibiting glycogen-mediated mTOR phosphorylation and activates the ULK1 signaling pathway.
